Ces1d (p16303), Rattus norvegicus

Lipid metabolism enzyme curated in SwissLipids (SLP:000001457). Curated reactions: 1.

1. all-trans-retinyl palmitate + H2O => hexadecanoate + H+ + all-trans-retinol (RHEA:13934)